Pathway figure: Major flavonoids biosynthetic pathway in Spatholobus suberectus
Paper: Shade responses and resistant mechanisms in Spatholobus suberectus. Shuangshuang Qin, et al. Heliyon. 2024 Mar 30;10(6). PMC10956071, F1
Text mining of the figure suggests these Homo sapiens genes: PAM, LRIT1, SHCBP1, LYST, PTPRF

Caption: The major flavonoids biosynthetic pathway in Spatholobus suberectus.Abbreviations: PAL, phenylalanine ammonialyase; C4H, cinnamate-4-hydroxylase; 4CL, 4-coumaroyl-CoA ligase; CHS, chalcone synthase; CHR, chalcone reductase; CHI, chalcone isomerase; F3H, flavanone 3-hydroxylase; F3′H, flavonoid 3′-hydroxylase; DFR, dihydroflavonol-4-reductase; LAR, leucoanthocyanidin reductase; ANS, anthocyanidin synthase; ANR, anthocyanidin reductase
